HHV6A/B glycoprotein Q
KEGG ortholog K24961
Symbol: gQ, U100

Functional classification:
- KEGG Orthology (KO) > Brite Hierarchies > Viral protein families > Viral proteins
- Viral proteins > dsDNA viruses > Human herpesvirus 6
- Virus entry [br03220.html] > Viral entry protein - human receptor protein interactions

References:
- Liu DX et al. Identification and expression of the human herpesvirus 6 glycoprotein H and interaction with an accessory 40K glycoprotein. J Gen Virol 74 ( Pt 9):1847-57 (1993) PMID:8397282
- Mori Y et al. The human herpesvirus 6 U100 gene product is the third component of the gH-gL glycoprotein complex on the viral envelope. J Virol 77:2452-8 (2003) doi:10.1128/jvi.77.4.2452-2458.2003
